# Repifermin (USAN/INN)
KEGG drug D05716

## Properties
* Formula: C723H1131N209O204S5
* Exact mass: 16165.3155
* Mol weight: 16175.33
* Type: Peptide
* Sequence: SYNHLQGDVR WRKLFSFTKY FLKIEKNGKV SGTKKENCPY SILEITSVEI GVVAVKAINS NYYLAMNKKG KLYGSKEFNN DCKLKERIEE NGYNTYASFN WQHNGRQMYV ALNGKGAPRR GQKTRRKNTS AHFLPMVVHS

## Efficacy
* Anti-inflammatory, Wound healing

## Pathways of the targets
* Adherens junction (hsa04520)
* Signaling pathways regulating pluripotency of stem cells (hsa04550)
* Regulation of actin cytoskeleton (hsa04810)

## Classification
* Target-based classification of drugs > Protein kinases > Receptor tyrosine kinases (RTK) > FGFR family > FGFR

## Comment
* Treatment of mucositis and to promote wound healing
* 33-172-Keratinocyte growth factor 2

## Cross-references
* CAS: 219527-63-6
* PubChem: 47207377
